# serine protease
KEGG ortholog K14645
EC: 3.4.21.-

[Pathways]
Quorum sensing (map02024)

[Functional classification]
KEGG Orthology (KO) > Brite Hierarchies > Protein families: metabolism > Peptidases and inhibitors
KEGG Orthology (KO) > Brite Hierarchies > Protein families: genetic information processing > Chaperones and folding catalysts
Peptidases and inhibitors > Serine peptidases > Family S8: subtilisin family
Chaperones and folding catalysts > Intramolecular chaperones > Subtilisin family

[Genes in model organisms]
Synechocystis sp. PCC 6803: slr0535

[Cross-references]
COG: COG1404

[References]
Tsujibo H et al. A serine protease-encoding gene (aprII) of Alteromonas sp. Strain O-7 is regulated by the iron uptake regulator (Fur) protein. Appl Environ Microbiol 66:3778-83 (2000) PMID:10966390
Lee MA and Liu Y. Sequencing and characterization of a novel serine metalloprotease from Burkholderia pseudomallei. FEMS Microbiol Lett 192:67-72 (2000) PMID:11040430
